ACTN1 (actinin, alpha 1)
Signalling relations curated in SPIKE. Organism: Homo sapiens.

Member of: Actinin (family)
Upstream: MYC activates (+) ACTN1 by transcription regulation. MYC putative target genes [Zeller 2006, PMID 17093053]
Interacts with: ZYX (IP) [PMID 16713569]; XRCC4 (IP) [PMID 16713569]; GIPC1 (IP) [PMID 16713569]; SSX2IP (IP) [PMID 16713569]; MYOZ2 (IP) [PMID 16713569]; PYGB (IP) [PMID 16713569]; PTPN1 (Y2H) [PMID 17145710]; GFI1B (IP) [PMID 16713569]; COIL (IP) [PMID 16713569]; CSRP3 (IP) [PMID 16713569]; PKN1 (IP) [PMID 16713569]; APC (Y2H) [PMID 20936779]; ADORA2A (IP) [PMID 12837758, 16713569]; CAMK2A (IP) [PMID 12223541, 16713569]; GRB2 (Y2H) [PMID 17145710]; GRIN2A (IP) [PMID 16713569]; EXOC3 (IP) [PMID 16713569]; PDLIM5 (IP) [PMID 16713569]; EXOC7 (IP) [PMID 16713569]; FXN (IP) [PMID 16713569]; FBP1 (IP) [PMID 16713569]; ATXN2 (IP) [PMID 16713569]; TSG101 (IP) [PMID 16713569]; TTN (IP) [PMID 16713569]; SRC (Y2H) [PMID 16291744, 17145710]
Interacts with: MSN (IP) [PMID 16713569]; HSP90AB1 (Y2H) [PMID 16263121, 17145710]; TES (IP) [PMID 16713569]; MYOZ1 (IP) [PMID 16189514, 16713569]; CTNNA1 (IP) [PMID 16713569]; MAGEA11 (IP) [PMID 16189514, 16713569]; PDLIM1 (IP) [PMID 16713569]; HGS (IP) [PMID 16713569]; CDK5R1 (IP) [PMID 16713569]; COL17A1 (IP) [PMID 16713569]; CDK5R2 (IP) [PMID 16713569]; MYOT (IP) [PMID 16713569]